carbendazim
Rattus norvegicus, Comparative Toxicogenomics Database, MeSH C006698

Carbendazim results in increased expression of mRNA:
- Abi2, Bag1, Bcl2l14, Fank1, Mfap3l, Pim1 (PMID 22952946)
- Il1b, Mapk8, Tp53 (PMID 35513110)
- Clu, Sod3 (PMID 27466211)
- Mir128-1, Mir423 (PMID 32418910)
- Tnp1, Tnp2 (PMID 28576679)
- Bax (PMID 35437878)
- Keap1 (PMID 35705592)

Carbendazim results in decreased expression of mRNA:
- Clu, Ift81, Ptgds, Sil1 (PMID 22952946)
- Dnaaf11, Tbc1d5 (PMID 27466211)
- Esr1, Esr2 (PMID 28576679)
- Fabp9, Star (PMID 33965443)
- Hmox1, Nfe2l2 (PMID 35705592)
- Bcl2 (PMID 35437878)

Carbendazim results in increased expression of protein:
- Il6, Nos2, Rela, Tnf, Tshb (PMID 33965443)
- Bax, Gfap (PMID 35513110)
- Casp3 (PMID 35705592)
- Cyp1a1 (PMID 10103034)
- Gpt (PMID 35437878)
- Loxl1 (PMID 22382377)

Carbendazim results in decreased expression of protein:
- Fabp9, Fshb, Il10, Lhb, Ocln, Star (PMID 33965443)
- Alb (PMID 35437878)
- Cat (PMID 35705592)

Carbendazim results in increased secretion of protein:
- Got1, Gpt (PMID 35705592)

Carbendazim results in decreased activity of protein:
- Cat (PMID 27268782)

Carbendazim results in increased activity of protein:
- Mpo (PMID 27268782)

Interactions in context:
- [carbendazim co-treated with mancozeb] results in increased activity of ACHE protein (PMID 33217513)
- Chitosan inhibits the reaction [carbendazim results in increased expression of CASP3 protein] (PMID 35705592)
- Chitosan inhibits the reaction [carbendazim results in decreased expression of CAT protein] (PMID 35705592)
- [Chlorpyrifos co-treated with carbendazim] results in decreased activity of CAT protein (PMID 27268782)
- [carbendazim co-treated with 2,5-hexanedione] results in decreased expression of CLCA2 mRNA (PMID 22382377)
- [carbendazim co-treated with iprodione] results in decreased expression of CLDN11 protein (PMID 28576679)
- [carbendazim co-treated with 2,5-hexanedione] results in decreased expression of DPP7 mRNA (PMID 22382377)
- Carnitine inhibits the reaction [carbendazim results in decreased expression of FABP9 mRNA] (PMID 33965443)
- Carnitine inhibits the reaction [carbendazim results in decreased expression of FABP9 protein] (PMID 33965443)
- Carnitine inhibits the reaction [carbendazim results in decreased expression of FSHB protein] (PMID 33965443)
- [carbendazim co-treated with iprodione] results in decreased expression of GJA1 protein (PMID 28576679)
- Chitosan inhibits the reaction [carbendazim results in increased secretion of GOT1 protein] (PMID 35705592)
- Chitosan inhibits the reaction [carbendazim results in increased secretion of GPT protein] (PMID 35705592)
- Chitosan inhibits the reaction [carbendazim results in decreased expression of HMOX1 mRNA] (PMID 35705592)
- Carnitine inhibits the reaction [carbendazim results in decreased expression of IL10 protein] (PMID 33965443)
- Carnitine inhibits the reaction [carbendazim results in increased expression of IL6 protein] (PMID 33965443)
- Chitosan inhibits the reaction [carbendazim results in increased expression of KEAP1 mRNA] (PMID 35705592)
- Carnitine inhibits the reaction [carbendazim results in decreased expression of LHB protein] (PMID 33965443)
- 2,5-hexanedione promotes the reaction [carbendazim results in increased expression of LOXL1 protein] (PMID 22382377)
- [carbendazim co-treated with 2,5-hexanedione] results in decreased expression of LOXL1 mRNA (PMID 22382377)
- [carbendazim co-treated with 2,5-hexanedione] results in decreased expression of MACROD1 mRNA (PMID 22382377)
- [Chlorpyrifos co-treated with carbendazim] results in increased activity of MPO protein (PMID 27268782)
- Chitosan inhibits the reaction [carbendazim results in decreased expression of NFE2L2 mRNA] (PMID 35705592)
- Carnitine inhibits the reaction [carbendazim results in increased expression of NOS2 protein] (PMID 33965443)
- Chitosan inhibits the reaction [carbendazim results in increased expression of NOS2 protein] (PMID 35705592)
- Carnitine inhibits the reaction [carbendazim results in decreased expression of OCLN protein] (PMID 33965443)
- Carnitine inhibits the reaction [carbendazim results in increased expression of RELA protein] (PMID 33965443)
- [carbendazim co-treated with 2,5-hexanedione] affects the expression of SHANK3 mRNA (PMID 22382377)
- Carnitine inhibits the reaction [carbendazim results in decreased expression of STAR mRNA] (PMID 33965443)
- Carnitine inhibits the reaction [carbendazim results in decreased expression of STAR protein] (PMID 33965443)
- Carnitine inhibits the reaction [carbendazim results in increased expression of TNF protein] (PMID 33965443)

Effects on cell and tissue processes:
- carbendazim results in increased apoptotic process, in Liver (PMID 35437878)
- carbendazim results in increased apoptotic process, in Kidney (PMID 35437878)
- carbendazim results in increased apoptotic process, in Brain (PMID 35513110)
- carbendazim results in increased cell death, in Seminiferous Tubules, Epithelial Cells (PMID 32418910)
- carbendazim results in decreased cell redox homeostasis, in Liver (PMID 35705592)
- Chitosan inhibits the reaction [carbendazim results in decreased cell redox homeostasis], in Liver (PMID 35705592)
- carbendazim results in decreased cellular metabolic process, in Epididymis, Spermatozoa (PMID 33965443)
- Carnitine inhibits the reaction [carbendazim results in decreased cellular metabolic process], in Epididymis, Spermatozoa (PMID 33965443)
- [acephate co-treated with carbendazim co-treated with mancozeb] results in increased cellular response to DNA damage stimulus, in Liver (PMID 33217513)
- [acephate co-treated with carbendazim] results in increased cellular response to DNA damage stimulus, in Liver (PMID 33217513)
- [carbendazim co-treated with mancozeb] results in increased cellular response to DNA damage stimulus, in Liver (PMID 33217513)
- carbendazim results in increased cellular response to DNA damage stimulus, in Liver (PMID 33217513)
- carbendazim results in increased collagen fibril organization, in Liver (PMID 35437878)
- [carbendazim affects creatinine metabolic process] which results in increased abundance of Creatinine, in Plasma (PMID 27268782)
- [[Chlorpyrifos co-treated with carbendazim] affects creatinine metabolic process] which results in increased abundance of Creatinine, in Plasma (PMID 27268782)
- carbendazim results in increased detection of oxidative stress, in Liver (PMID 35437878)
- carbendazim results in increased detection of oxidative stress, in Kidney (PMID 35437878)
- carbendazim results in increased detection of oxidative stress, in Brain (PMID 35513110)
- [carbendazim results in increased detection of oxidative stress] which results in decreased abundance of Glutathione, in Brain (PMID 35513110)
- [carbendazim results in increased detection of oxidative stress] which results in increased abundance of Malondialdehyde, in Liver (PMID 35437878)
- [carbendazim results in increased detection of oxidative stress] which results in increased abundance of Malondialdehyde, in Kidney (PMID 35437878)
- [carbendazim results in increased detection of oxidative stress] which results in increased abundance of Malondialdehyde, in Brain (PMID 35513110)
- carbendazim results in increased DNA catabolic process, in Brain (PMID 35513110)
- carbendazim results in decreased exploration behavior (PMID 35513110)
- carbendazim affects glutathione metabolic process, in Testis (PMID 33965443)
- carbendazim affects glutathione metabolic process, in Brain (PMID 35513110)
- [carbendazim affects glutathione metabolic process] which results in decreased abundance of Glutathione, in Testis (PMID 33965443)
- [carbendazim affects glutathione metabolic process] which results in decreased abundance of Glutathione, in Brain (PMID 35513110)
- [carbendazim affects glutathione metabolic process] which results in decreased abundance of Glutathione, in Liver (PMID 27268782)
- [carbendazim affects glutathione metabolic process] which results in decreased abundance of Glutathione, in Kidney (PMID 27268782)
- [carbendazim affects glutathione metabolic process] which results in decreased abundance of Glutathione, in Spleen (PMID 27268782)
- [carbendazim co-treated with mancozeb] affects glutathione metabolic process, in Liver (PMID 33217513)
- [[carbendazim co-treated with mancozeb] affects glutathione metabolic process] which results in increased abundance of Glutathione, in Liver (PMID 33217513)
- Carnitine inhibits the reaction [[carbendazim affects glutathione metabolic process] which results in decreased abundance of Glutathione], in Testis (PMID 33965443)
- [[Chlorpyrifos co-treated with carbendazim] affects glutathione metabolic process] which results in decreased abundance of Glutathione, in Liver (PMID 27268782)
- [[Chlorpyrifos co-treated with carbendazim] affects glutathione metabolic process] which results in decreased abundance of Glutathione, in Kidney (PMID 27268782)
- [[Chlorpyrifos co-treated with carbendazim] affects glutathione metabolic process] which results in decreased abundance of Glutathione, in Spleen (PMID 27268782)
- [acephate co-treated with carbendazim co-treated with mancozeb] results in increased glutathione peroxidase activity, in Liver (PMID 33217513)
- [carbendazim co-treated with mancozeb] results in increased glutathione peroxidase activity, in Liver (PMID 33217513)
- carbendazim results in decreased glutathione peroxidase activity, in Testis (PMID 33965443)
- Carnitine inhibits the reaction [carbendazim results in decreased glutathione peroxidase activity], in Testis (PMID 33965443)
- [acephate co-treated with carbendazim] results in increased glutathione transferase activity, in Liver (PMID 33217513)
- carbendazim results in decreased glutathione transferase activity, in Liver (PMID 27268782)
- carbendazim results in decreased glutathione transferase activity, in Kidney (PMID 27268782)
- carbendazim results in decreased glutathione transferase activity, in Spleen (PMID 27268782)
- carbendazim results in increased glutathione transferase activity, in Liver (PMID 33217513)
- [Chlorpyrifos co-treated with carbendazim] results in decreased glutathione transferase activity, in Liver (PMID 27268782)
- [Chlorpyrifos co-treated with carbendazim] results in decreased glutathione transferase activity, in Kidney (PMID 27268782)
- [Chlorpyrifos co-treated with carbendazim] results in decreased glutathione transferase activity, in Spleen (PMID 27268782)
- [mancozeb co-treated with carbendazim] results in increased glutathione transferase activity, in Liver (PMID 33217513)
- carbendazim results in increased hyaline inclusion, in Kidney, Intracellular Space (PMID 35437878)
- [carbendazim affects hydrogen peroxide metabolic process] which results in increased abundance of Hydrogen Peroxide, in Liver (PMID 27268782)
- [carbendazim affects hydrogen peroxide metabolic process] which results in increased abundance of Hydrogen Peroxide, in Kidney (PMID 27268782)
- [carbendazim affects hydrogen peroxide metabolic process] which results in increased abundance of Hydrogen Peroxide, in Spleen (PMID 27268782)
- [[Chlorpyrifos co-treated with carbendazim] affects hydrogen peroxide metabolic process] which results in increased abundance of Hydrogen Peroxide, in Liver (PMID 27268782)
- [[Chlorpyrifos co-treated with carbendazim] affects hydrogen peroxide metabolic process] which results in increased abundance of Hydrogen Peroxide, in Kidney (PMID 27268782)
- [[Chlorpyrifos co-treated with carbendazim] affects hydrogen peroxide metabolic process] which results in increased abundance of Hydrogen Peroxide, in Spleen (PMID 27268782)
- carbendazim results in increased inflammatory response, in Liver (PMID 35437878)
- carbendazim results in increased inflammatory response, in Kidney (PMID 35437878)
- carbendazim results in increased leukocyte migration involved in inflammatory response, in Choroid Plexus (PMID 35513110)
- carbendazim results in increased leukocyte migration involved in inflammatory response, in Meninges (PMID 35513110)
- [acephate co-treated with mancozeb co-treated with carbendazim] affects lipid catabolic process, in Liver (PMID 33217513)
- [[acephate co-treated with mancozeb co-treated with carbendazim] affects lipid catabolic process] which results in decreased abundance of Thiobarbituric Acid Reactive Substances, in Liver (PMID 33217513)
- carbendazim affects lipid catabolic process, in Liver (PMID 33217513)
- carbendazim affects lipid catabolic process, in Testis (PMID 33965443)
- carbendazim affects lipid catabolic process, in Brain (PMID 35513110)
- [carbendazim affects lipid catabolic process] which results in decreased abundance of Thiobarbituric Acid Reactive Substances, in Liver (PMID 33217513)
- [carbendazim affects lipid catabolic process] which results in increased abundance of Malondialdehyde, in Testis (PMID 33965443)
- [carbendazim affects lipid catabolic process] which results in increased abundance of Malondialdehyde, in Brain (PMID 35513110)
- [carbendazim co-treated with acephate] affects lipid catabolic process, in Liver (PMID 33217513)
- [[carbendazim co-treated with acephate] affects lipid catabolic process] which results in decreased abundance of Thiobarbituric Acid Reactive Substances, in Liver (PMID 33217513)
- carbendazim results in increased lipid catabolic process, in Liver (PMID 35705592)
- Carnitine inhibits the reaction [[carbendazim affects lipid catabolic process] which results in increased abundance of Malondialdehyde], in Testis (PMID 33965443)
- Chitosan inhibits the reaction [carbendazim results in increased lipid catabolic process], in Liver (PMID 35705592)
- [mancozeb co-treated with carbendazim] affects lipid catabolic process, in Liver (PMID 33217513)
- [[mancozeb co-treated with carbendazim] affects lipid catabolic process] which results in decreased abundance of Thiobarbituric Acid Reactive Substances, in Liver (PMID 33217513)
- carbendazim results in increased lipid droplet formation, in Liver, Hepatocytes (PMID 35437878)
- [carbendazim affects lipid oxidation] which results in increased abundance of Malondialdehyde, in Liver (PMID 27268782)
- [carbendazim affects lipid oxidation] which results in increased abundance of Malondialdehyde, in Kidney (PMID 27268782)
- [carbendazim affects lipid oxidation] which results in increased abundance of Malondialdehyde, in Spleen (PMID 27268782)
- [[Chlorpyrifos co-treated with carbendazim] affects lipid oxidation] which results in increased abundance of Malondialdehyde, in Liver (PMID 27268782)
- [[Chlorpyrifos co-treated with carbendazim] affects lipid oxidation] which results in increased abundance of Malondialdehyde, in Kidney (PMID 27268782)
- [[Chlorpyrifos co-treated with carbendazim] affects lipid oxidation] which results in increased abundance of Malondialdehyde, in Spleen (PMID 27268782)
- carbendazim results in increased necrotic cell death, in Liver, Hepatocytes (PMID 35437878)
- carbendazim results in increased necrotic cell death, in Thalamus, Neurons (PMID 35513110)
- carbendazim results in increased necrotic cell death, in Corpus Striatum, Neurons (PMID 35513110)
- carbendazim results in increased necrotic cell death, in Pyramidal Cells (PMID 35513110)
- carbendazim results in increased necrotic cell death, in Cerebellum, Purkinje Cells (PMID 35513110)
- [carbendazim co-treated with iprodione] results in increased negative regulation of male germ cell proliferation, in Seminiferous Tubules, Epithelium, Germ Cells (PMID 28576679)
- carbendazim results in increased negative regulation of superoxide dismutase activity, in Liver (PMID 27268782)
- carbendazim results in increased negative regulation of superoxide dismutase activity, in Kidney (PMID 27268782)
- carbendazim results in increased negative regulation of superoxide dismutase activity, in Spleen (PMID 27268782)
- [Chlorpyrifos co-treated with carbendazim] results in increased negative regulation of superoxide dismutase activity, in Liver (PMID 27268782)
- [Chlorpyrifos co-treated with carbendazim] results in increased negative regulation of superoxide dismutase activity, in Kidney (PMID 27268782)
- [Chlorpyrifos co-treated with carbendazim] results in increased negative regulation of superoxide dismutase activity, in Spleen (PMID 27268782)
- [carbendazim affects nitric oxide metabolic process] which results in increased abundance of Nitric Oxide, in Liver (PMID 27268782)
- [carbendazim affects nitric oxide metabolic process] which results in increased abundance of Nitric Oxide, in Kidney (PMID 27268782)
- [carbendazim affects nitric oxide metabolic process] which results in increased abundance of Nitric Oxide, in Spleen (PMID 27268782)
- [[Chlorpyrifos co-treated with carbendazim] affects nitric oxide metabolic process] which results in increased abundance of Nitric Oxide, in Liver (PMID 27268782)
- [[Chlorpyrifos co-treated with carbendazim] affects nitric oxide metabolic process] which results in increased abundance of Nitric Oxide, in Kidney (PMID 27268782)
- [[Chlorpyrifos co-treated with carbendazim] affects nitric oxide metabolic process] which results in increased abundance of Nitric Oxide, in Spleen (PMID 27268782)
- Buthionine Sulfoximine promotes the reaction [carbendazim results in increased positive regulation of cell death], in Hepatocytes, Cell Line, Tumor (PMID 20654549)
- carbendazim results in increased positive regulation of cell death, in Hepatocytes, Cell Line, Tumor (PMID 20654549)
- [carbendazim co-treated with iprodione] results in decreased primary spermatocyte growth, in Seminiferous Tubules, Epithelium, Spermatocytes (PMID 28576679)
- carbendazim results in increased primary spermatocyte growth, in Seminiferous Tubules, Epithelium, Spermatocytes (PMID 28576679)
- carbendazim affects spermatid development, in Testis (PMID 27466211)
- [carbendazim co-treated with iprodione] results in decreased spermatid development, in Seminiferous Tubules, Epithelium, Spermatids (PMID 28576679)
- carbendazim results in increased spermatid development, in Seminiferous Tubules, Epithelium, Spermatids (PMID 28576679)
- [carbendazim co-treated with iprodione] results in decreased spermatocyte division, in Seminiferous Tubules, Epithelium, Spermatocytes (PMID 28576679)
- carbendazim promotes the reaction [2,5-hexanedione results in decreased spermatogenesis], in Seminiferous Tubules (PMID 15141104)
- carbendazim results in decreased spermatogenesis, in Seminiferous Tubules (PMID 15141104)
- carbendazim results in decreased spermatogenesis, in Epididymis, Spermatozoa (PMID 33965443)
- Carnitine inhibits the reaction [carbendazim results in decreased spermatogenesis], in Epididymis, Spermatozoa (PMID 33965443)
- [carbendazim co-treated with iprodione] results in decreased spermatogonial cell division, in Seminiferous Tubules, Epithelium, Spermatogonia (PMID 28576679)
- carbendazim results in decreased sperm motility, in Epididymis, Spermatozoa (PMID 33965443)
- Carnitine inhibits the reaction [carbendazim results in decreased sperm motility], in Epididymis, Spermatozoa (PMID 33965443)
- carbendazim results in decreased superoxide dismutase activity, in Testis (PMID 33965443)
- Carnitine inhibits the reaction [carbendazim results in decreased superoxide dismutase activity], in Testis (PMID 33965443)
- carbendazim affects swimming behavior (PMID 35513110)
- carbendazim affects testosterone biosynthetic process, in Serum (PMID 33965443)
- [carbendazim affects testosterone biosynthetic process] which results in decreased abundance of Testosterone, in Serum (PMID 33965443)
- Carnitine inhibits the reaction [[carbendazim affects testosterone biosynthetic process] which results in decreased abundance of Testosterone], in Serum (PMID 33965443)
- carbendazim affects thyroid hormone metabolic process, in Serum (PMID 33965443)
- [carbendazim affects thyroid hormone metabolic process] which results in decreased abundance of Thyroxine, in Serum (PMID 33965443)
- [carbendazim affects thyroid hormone metabolic process] which results in decreased abundance of Triiodothyronine, in Serum (PMID 33965443)
- Carnitine inhibits the reaction [[carbendazim affects thyroid hormone metabolic process] which results in decreased abundance of Triiodothyronine], in Serum (PMID 33965443)
- [carbendazim affects urea metabolic process] which results in increased abundance of Urea, in Plasma (PMID 27268782)
- [[Chlorpyrifos co-treated with carbendazim] affects urea metabolic process] which results in increased abundance of Urea, in Plasma (PMID 27268782)
- carbendazim results in increased vacuole organization, in Sertoli Cells (PMID 32418910)
